L-proline degradation into L-glutamate in Drosophila melanogaster (Fruit fly)

Class: Amino-acid degradation

Sub-pathway: L-glutamate from L-proline
Step 1 of 2: Proline dehydrogenase 1, mitochondrial, gene slgA, UniProt Q04499, EC 1.5.5.2
  L-proline + a quinone => (S)-1-pyrroline-5-carboxylate + a quinol + H(+) [RHEA:23784] PMID:8096642
  Cofactors: FAD
  Location: Mitochondrion matrix
